FGF23/Klotho interactions with the Wnt/Beta-catenin pathway in the bone, kidney, and heart
Klotho/FGF23 and Wnt Signaling as Important Players in the Comorbidities Associated with Chronic Kidney Disease. Juan Rafael Muñoz-Castañeda, et al. Toxins (Basel). 2020 Mar;12(3):185. PMC7150840, F2

Schematic representation of FGF23/Klotho interactions with the Wnt/β-catenin pathway in the bone, kidney, and heart.

Candidate Homo sapiens genes, from OCR of the figure and alias matching: FGFR1, CTNNB1, FGF23
